Curated chemical-gene interactions, Comparative Toxicogenomics Database
Organism: Mus musculus

The compound results in decreased expression of protein:
- Il4 (PMID 16533816)

The compound affects the localization of protein:
- Nfatc1 (PMID 16533816)

Interactions in context:
- the compound inhibits the reaction [8-((4-chlorophenyl)thio)cyclic-3',5'-GMP results in increased expression of CEBPB protein] (PMID 20471953)
- the compound inhibits the reaction [Sildenafil Citrate results in increased expression of CEBPB protein] (PMID 20471953)
- the compound inhibits the reaction [8-((4-chlorophenyl)thio)cyclic-3',5'-GMP results in increased expression of FABP4 protein] (PMID 20471953)
- the compound inhibits the reaction [Sildenafil Citrate results in increased expression of FABP4 protein] (PMID 20471953)
- PRKG1 protein affects the reaction [the compound results in decreased expression of IL4 protein] (PMID 16533816)
- the compound inhibits the reaction [Sildenafil Citrate promotes the reaction [INS1 protein results in increased import of Blood Glucose]] (PMID 20471953)
- the compound inhibits the reaction [8-((4-chlorophenyl)thio)cyclic-3',5'-GMP results in increased expression of PPARG protein] (PMID 20471953)
- the compound inhibits the reaction [Sildenafil Citrate results in increased expression of PPARG protein] (PMID 20471953)

Effects on cell and tissue processes:
- the compound inhibits the reaction [8-((4-chlorophenyl)thio)cyclic-3',5'-GMP results in increased adipose tissue development], in 3T3-L1 Cells (PMID 20471953)
- the compound inhibits the reaction [Sildenafil Citrate results in increased adipose tissue development], in 3T3-L1 Cells (PMID 20471953)
- the compound inhibits the reaction [Quercetin results in increased negative regulation of membrane depolarization], in Interstitial Cells of Cajal, Intestine, Small, Cells, Cultured (PMID 25967872)

Compound: 8-(4-chlorophenylthio)guanosine 3',5'-cyclic monophosphorothioate (MeSH C090860)
